Oxysterol Synthesis Pathway
The effect of APOE genotype on brain levels of oxysterols in young and old human APOE ε2, ε3 and ε4 knock-in mice. A.M. Jenner, et al. Neuroscience. ;169(1):109-115. PMC3991300, F2

Candidate Mus musculus genes, from OCR of the figure and alias matching: Hc, Cyp27a1, Cyp46a1, oh
